Pathway figure: G protein-independent signalling through Beta-arrestin recruitment
Paper: Latest update on chemokine receptors as therapeutic targets. Wing Yee Lai, et al. Biochem Soc Trans. 2021 Jun 30;49(3):1385-1395. PMC8286821, F2

Caption: Schematic diagram of the downstream signalling pathway and receptor endocytic sorting upon chemokine receptor activation through β-arrestin recruitment (Abbreviations: AP2, adaptor protein 2; ERK, extracellular-signal-regulated kinase; GRK, G protein-coupled receptor kinase).
